trehalose 6-phosphate phosphatase
KEGG ortholog K01087
Symbol: otsB
EC: 3.1.3.12

[Reactions catalysed]
- alpha,alpha'-Trehalose 6-phosphate + H2O <=> alpha,alpha-Trehalose + Orthophosphate (R02778)

[Pathways]
- Starch and sucrose metabolism (map00500)
- Metabolic pathways (map01100)
- Biosynthesis of secondary metabolites (map01110)

[Functional classification]
- Enzymes > 3. Hydrolases > 3.1  Acting on ester bonds > 3.1.3  Phosphoric-monoester hydrolases > 3.1.3.12  trehalose-phosphatase

[Genes in model organisms]
- Drosophila melanogaster (fruit fly): CG5171, CG5177
- Arabidopsis thaliana (thale cress): TPPC, TPPD, TPPB, TPPE, TPPF, TPPG, TPPH, TPPI, ATTPPA, TPPJ
- Escherichia coli K-12 MG1655: otsB
- Oryza sativa japonica (Japanese rice): OsTPP6, 107276255, OsJ_07820, OsJ_08413, OsJ_11091, OsTPP8, OsJ_24268, OsTPP3, OsTPP7, OsTPP2
- Mycobacterium tuberculosis H37Rv: otsB2

[Cross-references]
- COG: COG1877
- GO: 0004805

[References]
- Vogel G et al. Trehalose-6-phosphate phosphatases from Arabidopsis thaliana: identification by functional complementation of the yeast tps2 mutant. Plant J 13:673-83 (1998) PMID:9681009
- Kaasen I et al. Molecular cloning and physical mapping of the otsBA genes, which encode the osmoregulatory trehalose pathway of Escherichia coli: evidence that transcription is activated by katF (AppR) J Bacteriol 174:889-98 (1992) PMID:1310094
